Peptidoglycan biosynthesis in Corynebacterium glutamicum (strain ATCC 13032 / DSM 20300 / JCM 1318 / BCRC 11384 / CCUG 27702 / LMG 3730 / NBRC 12168 / NCIMB 10025 / NRRL B-2784 / 534)

Class: Cell wall biogenesis

Member: D-alanine--D-alanine ligase, gene ddl (Cgl1321), UniProt Q8NQV2, EC 6.3.2.4
  2 D-alanine + ATP = D-alanyl-D-alanine + ADP + phosphate + H(+) [RHEA:11224]
  Cofactors: Mg(2+), Mn(2+)
  Location: Cytoplasm
  Function: Cell wall formation.
  Evidence for the pathway: by sequence model
Member: Putative L,D-transpeptidase LppS, gene lppS (Cgl2475), UniProt Q8NMT9, EC 2.3.2.-
  Location: Cell membrane; Lipid-anchor. Secreted
  Function: May play a role in cell wall biology.
Member: Phospho-N-acetylmuramoyl-pentapeptide-transferase, gene mraY (Cgl2161), UniProt Q8NNN2, EC 2.7.8.13
  UDP-N-acetyl-alpha-D-muramoyl-L-alanyl-gamma-D-glutamyl-meso-2,6-diaminopimeloyl-D-alanyl-D-alanine + di-trans,octa-cis-undecaprenyl phosphate = di-trans,octa-cis-undecaprenyl diphospho-N-acetyl-alpha-D-muramoyl-L-alanyl-D-glutamyl-meso-2,6-diaminopimeloyl-D-alanyl-D-alanine + UMP [RHEA:28386]
  Cofactors: Mg(2+)
  Location: Cell membrane; Multi-pass membrane protein
  Evidence for the pathway: by sequence model
Member: UDP-N-acetylglucosamine 1-carboxyvinyltransferase, gene murA (Cgl2558), UniProt Q8NML5, EC 2.5.1.7
  phosphoenolpyruvate + UDP-N-acetyl-alpha-D-glucosamine = UDP-N-acetyl-3-O-(1-carboxyvinyl)-alpha-D-glucosamine + phosphate [RHEA:18681]
  Location: Cytoplasm
  Function: Cell wall formation. Adds enolpyruvyl to UDP-N-acetylglucosamine.
  Evidence for the pathway: by sequence model
Member: UDP-N-acetylenolpyruvoylglucosamine reductase 1, gene murB1 (Cgl0353), UniProt Q8NTF4, EC 1.3.1.98
  UDP-N-acetyl-alpha-D-muramate + NADP(+) = UDP-N-acetyl-3-O-(1-carboxyvinyl)-alpha-D-glucosamine + NADPH + H(+) [RHEA:12248]
  Cofactors: FAD
  Location: Cytoplasm
  Function: Cell wall formation.
Member: UDP-N-acetylenolpyruvoylglucosamine reductase 2, gene murB2 (Cgl0397), UniProt Q8NTB0, EC 1.3.1.98
  UDP-N-acetyl-alpha-D-muramate + NADP(+) = UDP-N-acetyl-3-O-(1-carboxyvinyl)-alpha-D-glucosamine + NADPH + H(+) [RHEA:12248]
  Cofactors: FAD
  Location: Cytoplasm
Member: UDP-N-acetylmuramate--L-alanine ligase, gene murC (Cgl2157), UniProt P94335, EC 6.3.2.8
  UDP-N-acetyl-alpha-D-muramate + L-alanine + ATP = UDP-N-acetyl-alpha-D-muramoyl-L-alanine + ADP + phosphate + H(+) [RHEA:23372]
  Location: Cytoplasm
  Function: Cell wall formation.
  Evidence for the pathway: by sequence model
Member: UDP-N-acetylmuramoyl-L-alanyl-D-glutamate--2,6-diaminopimelate ligase, gene murE (Cgl2163), UniProt Q8NNN0, EC 6.3.2.13
  UDP-N-acetyl-alpha-D-muramoyl-L-alanyl-D-glutamate + meso-2,6-diaminopimelate + ATP = UDP-N-acetyl-alpha-D-muramoyl-L-alanyl-gamma-D-glutamyl-meso-2,6-diaminopimelate + ADP + phosphate + H(+) [RHEA:23676]
  Cofactors: Mg(2+)
  Location: Cytoplasm
  Function: Catalyzes the addition of meso-diaminopimelic acid to the nucleotide precursor UDP-N-acetylmuramoyl-L-alanyl-D-glutamate (UMAG) in the biosynthesis of bacterial cell-wall peptidoglycan.
  Evidence for the pathway: by sequence model
Member: UDP-N-acetylglucosamine--N-acetylmuramyl-(pentapeptide) pyrophosphoryl-undecaprenol N-acetylglucosamine transferase, gene murG (Cgl2158), UniProt Q8NNN5, EC 2.4.1.227
  di-trans,octa-cis-undecaprenyl diphospho-N-acetyl-alpha-D-muramoyl-L-alanyl-D-glutamyl-meso-2,6-diaminopimeloyl-D-alanyl-D-alanine + UDP-N-acetyl-alpha-D-glucosamine = di-trans,octa-cis-undecaprenyl diphospho-[N-acetyl-alpha-D-glucosaminyl-(1->4)]-N-acetyl-alpha-D-muramoyl-L-alanyl-D-glutamyl-meso-2,6-diaminopimeloyl-D-alanyl-D-alanine + UDP + H(+) [RHEA:31227]
  Location: Cell membrane; Peripheral membrane protein; Cytoplasmic side
  Function: Cell wall formation. Catalyzes the transfer of a GlcNAc subunit on undecaprenyl-pyrophosphoryl-MurNAc-pentapeptide (lipid intermediate I) to form undecaprenyl-pyrophosphoryl-MurNAc-(pentapeptide)GlcNAc (lipid intermediate II).
  Evidence for the pathway: by sequence model
Member: Glutamate racemase, gene murI (Cgl2509), UniProt Q9XDZ7, EC 5.1.1.3
  L-glutamate = D-glutamate [RHEA:12813]
  Evidence for the pathway: by sequence model
Member: Peptidoglycan editing factor PgeF, gene pgeF (Cgl2154), UniProt P94338, EC 3.5.-.-
  Cofactors: Cu(2+), Zn(2+)
  Location: Cytoplasm
  Function: Proofreading amidase that contributes to the maintenance of cell wall composition and integrity (By similarity). It prevents the mis-incorporation of both L-serine and glycine containing precursors into the peptidoglycan (PG) sacculi (By similarity). Acts by hydrolyzing UDP-N-acetylmuramoyl-L-serine (UDP-MurNAc-L-Ser) to release L-serine and UDP-N-acetylmuramoyl-glycine (UDP-MurNAc-Gly) to release glycine, thereby preventing the mis-incorporation of these amino acids into the PG and ensuring that only the correct PG precursor, UDP-MurNAc-L-Ala, is incorporated (By similarity).
  Evidence for the pathway: by similarity
